CELSR2 (cadherin, EGF LAG seven-pass G-type receptor 2 (flamingo homolog, Drosophila))
Signalling relations curated in SPIKE. Organism: Homo sapiens.

Member of: Adhesion GPCRs (family)
Upstream: MIR96 inhibits (-) CELSR2. Luciferase activity assay [Mencia 2009, PMID 19363479]
Interacts with: CRK [PMID 17474147]; KLF6 (IP) [PMID 16169070]; NCOA1 [PMID 17474147]; SRC [PMID 17474147]; AHSA1 [PMID 17474147]; PHF10 (IP) [PMID 16169070]; ZNHIT6 (Y2H) [PMID 16169070]; GARS1 (IP) [PMID 16169070]; NCK1 [PMID 17474147]